1-Naphthoic acid (cpd09794) in ModelSEED biochemistry

formula C11H7O2, charge -1, mass 171.0; SMILES O=C([O-])c1cccc2ccccc12; InChIKey LNETULKMXZVUST-UHFFFAOYSA-M

Synonyms: 1-Carboxynaphthalene; 1-naphthoate; 1-naphthoate(1-); alpha-Naphthoic acid; naphthalene-1-carboxylate

KEGG C14091; MetaCyc CPD-7615; ChEBI 36298

Formed in:
- H2O + NAD + 1-Naphthaldehyde => NADH + 2 H+ + 1-Naphthoic acid (rxn04727, EC 1.2.1.-)
- H2O + O2 + 1-Naphthaldehyde => H2O2 + H+ + 1-Naphthoic acid (rxn19193, EC 1.2.3.9)
- O2 + 1-Naphthaldehyde => H2O2 + 1-Naphthoic acid (rxn30944)
Consumed in:
- NADH + O2 + H+ + 1-Naphthoic acid => NAD + cis-1,2-Dihydroxy-1,2-dihydro-8-carboxynaphthalene (rxn04728, EC 1.14.12.-)